MNXR144886: glycerol-3-phosphate dehydrogenase (ubiquinone-8)

Reaction: ubiquinol-8 (MNXM191) + dihydroxyacetone phosphate (MNXM77) = sn-glycerol 3-phosphate (MNXM66) + ubiquinone-2 (MNXM723089)
Not balanced or not checked.
Compounds:
- ubiquinol-8 (MNXM191; chebi:61682), C49H76O4, charge 0, SMILES COC1=C(O)C(C)=C(C/C=C(\C)CC/C=C(\C)CC/C=C(\C)CC/C=C(\C)CC/C=C(\C)CC/C=C(\C)CC/C=C(\C)CCC=C(C)C)C(O)=C1OC
- dihydroxyacetone phosphate (MNXM77; chebi:57642), C3H5O6P, charge -2, SMILES O=C(CO)COP(=O)([O-])[O-]
- sn-glycerol 3-phosphate (MNXM66; chebi:57597), C3H7O6P, charge -2, SMILES O=P([O-])([O-])OC[C@H](O)CO
- ubiquinone-2 (MNXM723089; chebi:46372), C19H26O4, charge 0, SMILES COC1=C(OC)C(=O)C(C/C=C(\C)CCC=C(C)C)=C(C)C1=O

The same reaction in each source database:
- ModelSEED rxn13835 (glycerol-3-phosphate dehydrogenase (ubiquinone-8); G3PD5): Glycerol-3-phosphate + Q = Glycerone-phosphate + Ubiquinol-8
